Methyl salicylate (JP19/NF)
KEGG drug D01087

## Properties
* Formula: C8H8O3
* Exact mass: 152.0473
* Mol weight: 152.15

## Efficacy
* Analgesic, Anti-inflammatory

## Class
* Anti-inflammatory
* DG01504  Nonsteroidal anti-inflammatory drug (NSAID)
* DG01909  Anti-inflammatory drug, salicylic acid derivatives

## Classification
* Therapeutic category of drugs in Japan > 2  Agents affecting individual organs > 26  Epidermides > 264  Analgesics, anti-itchings, astringents, anti-inflammatory agents > 2641  Methyl salicylic acids
* Classification of Japanese OTC drugs > Agents for respiratory organs > 27 Gargles
* Classification of Japanese OTC drugs > Agents for integumentary system > 57 Analgesic, antipruritic, astringent, and anti-inflammatory remedies (incl. gel patches)
* Risk category of Japanese OTC drugs > Third-class OTC drugs > Inorganic and organic chemicals > Methyl salicylate
* Drug groups > Anti-inflammatory > DG01504  Nonsteroidal anti-inflammatory drug (NSAID) > DG01909  Anti-inflammatory drug, salicylic acid derivatives
* Drug classes > Anti-inflammatory > DG01504  Nonsteroidal anti-inflammatory drug (NSAID)
* Drugs listed in the Japanese Pharmacopoeia > Chemicals

## Comment
* Salicylic acid derivative
* Same as: C12305
* Therapeutic category: 2641
* Product: D01087<JP>
* Product (mixture): D08716<JP> D08718<JP> D08723<JP>

## Cross-references
* CAS: 119-36-8
* PubChem: 7848150
* ChEBI: 31832
* LigandBox: D01087
* J-GLOBAL: J2.915G
